One subsystem of Sco-GEM, a genome-scale metabolic model of Streptomyces coelicolor A3(2): 1 reaction and 1 gene.
The model file names no subsystems; reactions are grouped by the subsystem or pathway that their identifiers have in BiGG, VMH, KEGG or MetaCyc, so a group may be only a fragment of its pathway.

- L-lyxonate -> 2-dehydro-3-deoxy-L-arabinonate + H2O in the cytoplasm. L-lyxonate dehydratase, encoded by G_SCO7415.

Subsystem: L-lyxonate degradation